Cell type: immature B cell
Species: Mus musculus
Database: MetaMarkers
Tissue: bone marrow

Top markers by recurrence across datasets (200):
Ly6d, Cd74, Ms4a1, Cd79a, Pou2af1, Tnfrsf13c, Ifi27l2a, Fcrla, Wnt10a, H2-Aa, H2-Eb1, Ly6a, Blk, Cd79b, Cd52, Klf2, Ptprcap, Actb, Spib, Pax5, Pkig, Btg1, Csk, Unc93b1, Cd19,
Ucp2, Tmsb4x, Cnp, Cd37, Hck, Tpt1, Ptpn6, Tapbp, Pou2f2, Wdr1, Tmsb10, Tnfrsf13b, H2-K1, Ctss, Cd72, Lsp1, Prkcb, Swap70, Mcl1, Siglecg, Jund, Capza2, Hcls1, Shisa5, Sub1,
Vpreb3, Ly6e, Rac2, Msn, Tram1, Pafah1b3, Ly86, Cybb, Blnk, Pip4k2b, Pnkp, Serp1, Rps20, Cd22, Ltb, Psme1, Ptk2b, Mef2a, H2-Ab1, S1pr1, Zfp622, Myo1c, Mdh1, Serinc3, Hspa5,
Arpc5, Ptma, Arpc5l, Septin6, Ppm1g, S100a10, Limd2, Farsb, Cyfip2, Unk, Nmt1, Zfp91, Akap12, Hcfc1, Plekha2, Snx12, Psmb9, Ptp4a2, Arpc2, Edf1, Rpl41, Dipk1a, Ddx54, Sec61b, Mrpl54,
Cd24a, Usf2, Nfkbia, Gtpbp2, Myl6, Pld4, Slc15a4, Tec, Irf4, Ptprc, Grn, Clk1, Pals2, Arhgap17, Rps11, Plcg2, Atp13a2, Rsbn1l, Cr2, Cib1, Herpud1, Ctsh, Gramd2b, Gtf2a2, Arhgap30,
Nol7, Fam3c, Ilkap, 9930111J21Rik2, Tomm6, Adam19, Taok1, Arhgap4, Chchd10, Zranb2, Slamf7, Nudt16l1, Rap1b, Snn, Hectd3, Gatd1, Tcf4, Cops4, Anapc1, Dsn1, Got1, Srp9, Mrps5, Chic2, Ndufb8,
Zmat5, Zc3h14, Coq2, Ctsa, Rpl18, Ndufb11, Jpt1, Id3, Sdc4, Brd2, Septin11, Mndal, Srpk3, Syvn1, Fgd2, Ap1m1, Psme2, Pola1, Jakmip1, H2-DMb2, Rel, Prpf18, Cux1, Irag2, Clk4,
Lzic, Sec13, Grk2, Bcl3, Rgs2, Peli1, Rab19, Mapk11, Sf3b5, Psmc4, Spcs2, Gpbp1l1, Bcl2a1b, Psmb8, Myl4, Phgdh, Sltm, Dennd4b, Grap, Birc3, Sh3bgrl3, Dusp3, Fubp3, Pdia3, Ikzf3
